Slowed Heart Rate leads to Altered Cardiac Electrical Conduction
Key event relationship 3434, AOP-Wiki
Upstream event: Slowed Heart Rate
Downstream event: Altered Cardiac Electrical Conduction

Part of:
- Inhibition of Funny current (If) leading to Arrhythmias (AOP 560)
- HCN Channel Inhibition leading to Arrhythmias (AOP 562)